Paper: PMC3962192
Pathway figure: Glycolysis (Embden-Meyerhof pathway)
